gga-miR-365-3p
Gallus gallus, miRTarBase

Content: experimentally tested microRNA to target interactions; genes are those of the organism named

Repressed targets with strong evidence (1):
- HDAC4 (histone deacetylase 4): Luciferase reporter assay, Microarray, qRT-PCR, Western blot (site CCCACGUGUUUUAUGGGCAUUG); PMID 21856783
